A KEGG ortholog group

[Pathways]
  Oxidative phosphorylation (map00190)
  Metabolic pathways (map01100)
  Cardiac muscle contraction (map04260)
  Thermogenesis (map04714)
  Non-alcoholic fatty liver disease (map04932)
  Alzheimer disease (map05010)
  Parkinson disease (map05012)
  Amyotrophic lateral sclerosis (map05014)
  Huntington disease (map05016)
  Prion disease (map05020)
  Pathways of neurodegeneration - multiple diseases (map05022)
  Chemical carcinogenesis - reactive oxygen species (map05208)
  Diabetic cardiomyopathy (map05415)

[Modules]
  Cytochrome bc1 complex (M00152)

[Diseases]
  Mitochondrial complex III deficiency (H02086)

Name of this ortholog: ubiquinol-cytochrome c reductase subunit 8
KEGG ortholog K00418
Symbol: QCR8, UQCRQ

[Genes in model organisms]
  Homo sapiens (human): UQCRQ
  Mus musculus (house mouse): Uqcrq
  Drosophila melanogaster (fruit fly): UQCR-Q
  Caenorhabditis elegans (nematode): F45H10.2, R07E4.3
  Saccharomyces cerevisiae (budding yeast): QCR8
  Rattus norvegicus (rat): Uqcrq
  Danio rerio (zebrafish): uqcrq
  Schizosaccharomyces pombe (fission yeast): qcr8

[Cross-references]
  GO: 0008121

[References]
  Schagger H et al. Ubiquinol-cytochrome-c reductase from human and bovine mitochondria. Methods Enzymol 260:82-96 (1995) PMID:8592474
